MNXR194483: reaction in the MetaNetX namespace

Reaction: a (9Z,12Z)-octadecadienoyl-containing triacyl-sn-glycerol (MNXM1089575) + N-(32-hydroxydotriacontanoyl)-sphing-4-enine (MNXM1120425) = N-(32-(9Z,12Z-octadecadienoyloxy)-dotricontanoyl)-sphing-4-enine (MNXM1120428) + a diacylglycerol (MNXM738567)
Not balanced or not checked.

The same reaction in each source database:
- Rhea 65652: N-(32-hydroxydotriacontanoyl)-sphing-4-enine + a (9Z,12Z)-octadecadienoyl-containing triacyl-sn-glycerol = N-(32-(9Z,12Z-octadecadienoyloxy)-dotricontanoyl)-sphing-4-enine + a diacylglycerol
